Reperfusion Injury Salvage Kinase (RISK) pathway: proposed mechanism of insulin-mediated cardioprotection
Dextrose with Insulin During Neonatal Resuscitation for Prolonged Asphyxia in a Near-Term Ovine Model: A Proof-of-Concept Study. Praveen Chandrasekharan, et al. Children (Basel). 2026 Jan;13(1). PMC12840194, F9

Reperfusion Injury Salvage Kinase (RISK) pathway: proposed mechanism of insulin-mediated cardioprotection. The RISK pathway is well-established in adult cardiac ischemia–reperfusion injury as a pro-survival signaling mechanism. We speculate this pathway may be activated by insulin administration during neonatal resuscitation, potentially protecting the heart and brain from reperfusion injury following prolonged asphyxia. Mechanism: Insulin binds to insulin receptors on the cardiomyocyte cell surface, initiating two parallel pro-survival signaling cascades: (1) PI3K/Akt pathway: Activation of phosphatidylinositol 3-kinase (PI3K) leads to phosphorylation and activation of protein kinase B (Akt). Activated Akt phosphorylates and inhibits glycogen synthase kinase-3 (GSK3), a key pro-apoptotic enzyme; when inhibited, GSK3 promotes cell survival. (2) ERK1/2 pathway: Activation of MEK leads to phosphorylation and activation of extracellular signal-regulated kinases 1 and 2 (ERK1/2), providing additional pro-survival signaling. Mitochondrial protection: Both pathways converge on mitochondria, where their combined action inhibits opening of the mitochondrial permeability transition pore (mPTP), a critical event in reperfusion-induced cell death. By preventing mPTP opening, these pathways preserve mitochondrial integrity and prevent cardiomyocyte death [12]. This mechanism remains speculative in the current study, as no molecular analyses were performed to confirm RISK pathway activation in our neonatal ovine model
